A KEGG ortholog group

Functional classification:
KEGG Orthology (KO) > Brite Hierarchies > Protein families: signaling and cellular processes > G protein-coupled receptors
G protein-coupled receptors > Rhodopsin family > Peptide > Prosaposin

The ortholog described above: prosaposin receptor
KEGG ortholog K04244
Symbol: GPR37L1, ETBRLP2

Genes in model organisms:
Homo sapiens (human): GPR37L1
Mus musculus (house mouse): Gpr37l1
Rattus norvegicus (rat): Gpr37l1
Danio rerio (zebrafish): gpr37l1a, gpr37l1b

Cross-references:
GO: 0036505

References:
Valdenaire O et al. A new family of orphan G protein-coupled receptors predominantly expressed in the brain. FEBS Lett 424:193-6 (1998) PMID:9539149
